Organism: Pseudomonas fluorescens (strain ATCC BAA-477 / NRRL B-23932 / Pf-5)

Member: PqqA binding protein, gene pqqD (PFL_5676), UniProt Q4K4U9
  Function: Functions as a PqqA binding protein and presents PqqA to PqqE, in the pyrroloquinoline quinone (PQQ) biosynthetic pathway.
  Evidence for the pathway: by sequence model
Member: PqqA peptide cyclase, gene pqqE (PFL_5677), UniProt Q4K4U8, EC 1.21.98.4
  [PQQ precursor protein] + S-adenosyl-L-methionine = E-Y cross-linked-[PQQ precursor protein] + 5'-deoxyadenosine + L-methionine + H(+) [RHEA:56836]
  Cofactors: [4Fe-4S] cluster
  Function: Catalyzes the cross-linking of a glutamate residue and a tyrosine residue in the PqqA protein as part of the biosynthesis of pyrroloquinoline quinone (PQQ).
  Evidence for the pathway: by sequence model

Pathway: pyrroloquinoline quinone biosynthesis (cofactor biosynthesis) in Pseudomonas fluorescens (strain ATCC BAA-477 / NRRL B-23932 / Pf-5).
